A drug

[Properties]
  Formula: C19H21O10PS. 2Na
  Exact mass: 518.0388
  Mol weight: 518.38

[Efficacy]
  Antineoplastic

[Targets]
  EIF4E

Name of this drug: Briciclib sodium (USAN)
KEGG drug D10694

[Classification]
  Target-based classification of drugs > Not elsewhere classified > Genetic information processing > Translation factor > EIF4E

[Comment]
  Chemical structure group: DG01851

[Cross-references]
  CAS: 865784-01-6
  PubChem: 254741655
